A glycan

## Properties
Mass: 748.7
Composition: (Gal)2 (GalNAc)1 (GlcNAc)1

Name of this glycan: (Gal)2 (GalNAc)1 (GlcNAc)1
KEGG glycan G02414

## Cross-references
CCSD
GlyTouCan: G37689ZA
JCGGDB: JCGG-STR009447
